# cryptic protein
KEGG ortholog K25454
Symbol: CFC1

Diseases
  Complete transposition of the great arteries (H00550)
  Heterotaxy (H00632)
  Double-outlet right ventricle (H00918)

Functional classification
  KEGG Orthology (KO) > Not Included in Pathway or Brite > Unclassified: signaling and cellular processes > Signaling proteins

Genes in model organisms
  Homo sapiens (human): CFC1, CFC1B
  Mus musculus (house mouse): Cfc1
  Rattus norvegicus (rat): Cfc1

Cross-references
  GO: 0038100

References
  Bamford RN et al. Loss-of-function mutations in the EGF-CFC gene CFC1 are associated with human left-right laterality defects. Nat Genet 26:365-9 (2000) doi:10.1038/81695
